MNXR185402: reaction in the MetaNetX namespace

Reaction: a reduced cytochrome cL [side 1] = a reduced cytochrome cL [side 2]
Mass and charge balanced. Transport between compartments.
Compounds:
- a reduced cytochrome cL (MNXM726780; metacycM:Cytochromes-CL-Red), H3Fe*, charge 2, SMILES [H][*]([H])([H])[Fe+2]

The same reaction in each source database:
- ModelSEED rxn43841: Cytochromes-CL-Red [outside] = Cytochromes-CL-Red [inside]
